Biogenesis and Breakdown of Lipid Droplets in Pathological Conditions
Biogenesis and Breakdown of Lipid Droplets in Pathological Conditions. Claudio M. Fader Kaiser, et al. Front Cell Dev Biol. 2021;9:826248. PMC8860030, F1

LD Biogenesis. From a biophysical perspective, LD biogenesis can be described as a four-step process. (A) Nucleation occurs when the ER bilayer saturates with NL, reaching a concentration in the bilayer to form lenses of the size in the order of nanometers. The PL composition and seipin among other proteins modulates this process through bilayer hydration, bending and curvature. (B) The individual lens growth takes place as newly synthesized NL are incorporated and by ripening and fusion between lenses; seipin prevents NL from shedding. (C) Budding is a spontaneous process (dewetting) driven by the interfacial tensions that come into play surrounding the droplet. The bilayer tension and the phospholipid asymmetry determine the sphericity and direction of budding, respectively. FIT has been recently proposed to be involved in the maintenance of the appropriate PL composition in each ER hemi-layer. (D) Although detachment is not to be expected for all LD, it is a reversible process. COPI has been proposed to be involved in the detachment/re-attachment process to the ER membrane. (E) Metabolic reactions more closely affecting NL synthesis and its modulating pathway SREBP. Note: the scheme represents a simplification of the metabolic vias according to the available evidence regarding the revised pathologies. For a more detailed description, see .
